NTMC2T2.1, synaptotagmin-5 (Arabidopsis thaliana)

Lipid-related gene in the LIPID MAPS Proteome Database (LMP011326). Gene ID 837052. UniProt Q8L706.

Synonyms: ARABIDOPSIS THALIANA SYNAPTOTAGMIN HOMOLOG E; ATSYTE; NTMC2T2.1; NTMC2TYPE2.1; synaptotagmin 5; SYNAPTOTAGMIN HOMOLOG E; SYT5; SYTE; T25N20.15
Alternate names: synaptotagmin-5
Summary: Encodes a endomembrane-localized synaptotagmin. Synaptotagmin family proteins are calcium sensors that regulate exocytosis in mammalian cells.
Cofactor: Name=Ca(2+); Xref=ChEBI:CHEBI:29108; Evidence={ECO:0000250};
Function: May be involved in membrane trafficking. {ECO:0000250}.
Similarity: Belongs to the synaptotagmin family. {ECO:0000305}.
Similarity: Contains 2 C2 domains. {ECO:0000255 PROSITE- ProRule:PRU00041}.
Subcellular Location: Membrane {ECO:0000250}; Single-pass membrane protein {ECO:0000250}.
GO function: lipid binding (IEA); metal ion binding (IEA)
GO component: endomembrane system (IDA); endoplasmic reticulum (IDA); integral component of membrane (IEA); plasma membrane (IDA); plasmodesma (IDA)
Domains: C2 domain